Reaction: Growing PHB granule (MNXM148273) [side 1] = Growing PHB granule (MNXM148273) [side 2]
Mass and charge balanced. Transport between compartments.
Compounds:
- Growing PHB granule (MNXM148273; biggM:phbg)

The same reaction in each source database:
- BiGG: Growing PHB granule [model boundary] = Growing PHB granule [cytosol]

Names: Phbg sink reaction

Source identifiers: BiGG SK_phbg_c
MetaNetX MNXR143388
